TPPP
Organism: Homo sapiens
Identifier: O94811
Protein name: Tubulin polymerization-promoting protein

Regulation collected from pathway and interaction resources:
CDK5 (Cyclin-dependent kinase 5) inhibits TPPP [HPRD, PhosphoSite, SIGNOR, dbPTM, iPTMnet, phosphoELM; PMID 17693641, 15822905, 18669648, 19413330]
MAPK1 (Mitogen-activated protein kinase 1) inhibits TPPP [HPRD, PhosphoSite, SIGNOR, dbPTM, iPTMnet, phosphoELM; PMID 17693641, 15822905, 18669648, 19413330]
GSK3B (Glycogen synthase kinase-3 beta) acts on TPPP [HPRD, PhosphoPoint; PMID 11781156]
PRKACA (cAMP-dependent protein kinase catalytic subunit alpha) acts on TPPP [HPRD, PhosphoSite, SIGNOR, iPTMnet, phosphoELM; PMID 17693641]
Signalling regulators without a cited paper, each activates TPPP: CSNK1A1 [Cui2007, Wang]; LIMK1, TPPP3 [Wang]
Phosphorylation at Thr14 by CDK5 [HPRD, PhosphoSite, SIGNOR, dbPTM, phosphoELM; PMID 17693641, 15822905, 18669648]
Phosphorylation at Ser18 by MAPK1 [HPRD, PhosphoSite, SIGNOR, dbPTM, phosphoELM; PMID 17693641, 15822905, 18669648]; CDK5 [HPRD, PhosphoSite, SIGNOR, dbPTM, phosphoELM; PMID 17693641, 15822905, 18669648]
Phosphorylation at Ser32 by PRKACA [HPRD, PhosphoSite, SIGNOR, phosphoELM; PMID 17693641]
Phosphorylation at Thr92 by PRKACA [PhosphoSite]
Phosphorylation at Ser159 by PRKACA [PhosphoSite]
Phosphorylation at Ser160 by MAPK1 [HPRD, PhosphoSite, SIGNOR, dbPTM, phosphoELM; PMID 17693641, 18669648, 19413330]; CDK5 [HPRD, PhosphoSite, SIGNOR, dbPTM, phosphoELM; PMID 17693641, 18669648, 19413330]
Binding partners, no direction known: GAPDH [HPRD, SPIKE; PMID 17027006]; HDAC6 [BioGRID, HINT; PMID 20308065, 31505170]; TPPP [HINT, HPRD; PMID 11781156, 27671864, 31505170]

Intercellular roles and location: intracellular